NOP14 (SGD:S000002307)
Organism: Saccharomyces cerevisiae S288C
Type: Gene Ontology causal activity model

Annotated activities:
- NOP14 has U3 snoRNA binding [direct assay: PMID 12068309]
- NOP14 acts in endonucleolytic cleavage to generate mature 5'-end of SSU-rRNA from (SSU-rRNA, 5.8S rRNA, LSU-rRNA) [mutant phenotype: PMID 15489292]
- NOP14 acts in endonucleolytic cleavage in 5'-ETS of tricistronic rRNA transcript (SSU-rRNA, 5.8S rRNA, LSU-rRNA) [mutant phenotype: PMID 15489292]
- NOP14 acts in endonucleolytic cleavage in ITS1 to separate SSU-rRNA from 5.8S rRNA and LSU-rRNA from tricistronic rRNA transcript (SSU-rRNA, 5.8S rRNA, LSU-rRNA) [mutant phenotype: PMID 15489292]
- NOP14 acts in rRNA processing [mutant phenotype: PMID 11694595]
- NOP14 acts in ribosomal small subunit biogenesis [mutant phenotype: PMID 11694595]
- NOP14 acts in maturation of SSU-rRNA from tricistronic rRNA transcript (SSU-rRNA, 5.8S rRNA, LSU-rRNA) [mutant phenotype: PMID 12068309]
Other statements:
- NOP14 (located in mitochondrion) [high throughput direct assay: PMID 14576278]
- NOP14 (located in nucleolus) [direct assay: PMID 12068309]
- NOP14 (part of 90S preribosome) [high throughput direct assay: PMID 12150911]
- NOP14 (part of Noc4p-Nop14p complex) [physical interaction: PMID 12446671]
- NOP14 (part of small-subunit processome) [direct assay: PMID 12068309]